Receptor: Kcnj2
Organism: Mus musculus
Protein name: Inward rectifier potassium channel 2

Ligands in cell-cell communication lists:
1. Il16 (Pro-interleukin-16): listed by NicheNet v1; predicted